Candidate Homo sapiens genes, from OCR of the figure and alias matching: POLE, POLI, POR

Caption: (A) Network diagram of genes associated with 10 DNA damage response pathways at different level of DNA repair: base excision repair, nucleotide excision repair, mismatch repair, double strand break repair, homologous recombination repair of replication independent DNA double strand breaks, non-homologous end joining, G2-M DNA damage checkpoint, Fanconi anemia pathway, P53 dependent DNA damage response and P53 independent DNA damage response. (B) Somatic mutations in genes from the 10 DNA damage response pathways in 17 cancer types. We included genes that are mutated in at-least 1% of tumor samples in more than one tumor types. Numbers in each cell represents frequency of samples carrying mutation in corresponding gene in that cancer type. Rows and columns are sorted by the frequency of mutation of the DDR genes in the tumor types.
Paper: Pan-Cancer Analysis of Potential Synthetic Lethal Drug Targets Specific to Alterations in DNA Damage Response. Shaoli Das, et al. Front Oncol. 2019;9:1136. PMC6823874, F1
Pathway figure: Pan-Cancer Analysis of Potential Synthetic Lethal Drug Targets Specific to Alterations in DNA Damage Response
